Relations of Homo sapiens SLC25A20 in Comparative Toxicogenomics Database, through Pathway Commons
Pathway Commons computed the links between genes from records about chemicals. Many just mean that two genes share a chemical or a treatment in the cited papers.

SLC25A20 has its expression controlled by NOG [PMID 27188386]; PPARA [PMID 16197558].
SLC25A20 is affected by (-)-epigallocatechin 3-gallate [PMID 22079256]; 17beta-estradiol [PMID 20106945]; 17beta-hydroxy-5alpha-androstan-3-one [PMID 29581250]; 2,2',5,5'-tetrachlorobiphenyl [PMID 36804509]; 2,3,7,8-tetrachlorodibenzodioxine [PMID 20106945, 33387578]; Aflatoxin B2 alpha [PMID 30157460]; Arsenic [PMID 25304211]; Bisphenol B [PMID 34186270]; Clofop [PMID 16197558]; FR900359 [PMID 37730182]; GW 4064 [PMID 30611723]; GW 7647 [PMID 30611723]; N-acetyl-L-cysteine [PMID 25849418]; Rosiglitazone [PMID 25596134]; S-(1,2-dichlorovinyl)-L-cysteine [PMID 35811015]; all-trans-retinoic acid [PMID 33167477]; aristolochic acid A [PMID 33212167]; benzo[a]pyrene [PMID 32234424]; benzo[e]pyrene [PMID 30157460]; bisphenol F [PMID 34186270]; cadmium atom [PMID 35301059]; calcitriol [PMID 21592394, 27107558]; chloroacetaldehyde [PMID 25596134]; chromium(6+) [PMID 30690063]; cidofovir anhydrous [PMID 25596134].
SLC25A20 is affected by cisplatin [PMID 25596134, 27392435]; clodronic acid [PMID 25596134]; copper(II) sulfate [PMID 19549813]; cyclosporin A [PMID 20106945, 25562108, 25596134]; dicrotophos [PMID 28302478]; dioxygen [PMID 25596134]; dithioerythritol [PMID 25849418]; diuron [PMID 35967413]; dorsomorphin [PMID 27188386]; farnesol [PMID 30611723]; fenofibrate [PMID 16707586, 25572481, 25596134]; glutathione [PMID 25849418]; glycidyl methacrylate [PMID 36641056]; ifosfamide [PMID 25596134]; lipopolysaccharide [PMID 35811015]; mercury dichloride [PMID 25849418]; methapyrilene [PMID 30157460]; methylmercury chloride [PMID 25849418]; nickel atom [PMID 23195993]; oleic acid [PMID 30611723]; paracetamol [PMID 29067470]; perfluorododecanoic acid [PMID 23567314]; perfluorooctanoic acid [PMID 16221955, 18467677, 19162173, 23978341, 25868421, 28511854 and 1 more]; phenylmercury acetate [PMID 26272509, 27188386]; potassium chromate [PMID 22079256, 22714537].
SLC25A20 is affected by quercetin [PMID 21632981]; sunitinib [PMID 31533062]; testosterone [PMID 21592394]; thapsigargin [PMID 22378314]; trichostatin A [PMID 28542535]; tunicamycin [PMID 22378314]; urethane [PMID 28818685]; valproic acid [PMID 17292431, 23179753, 25979313, 26272509, 27188386, 28001369 and 1 more]; zidovudine [PMID 24292225].